Automatic matches of the figure's words to Homo sapiens gene names (unchecked): ATP8A2, HMGB1, CALCR, CALR, SLC6A8, MAPK1, MAPK3, MAPK11, MAPK12, MAPK13, MAPK14, MAPK8, MAPK9, MAPK10, CD274, GZMB, ABL2, RERE, ARG1, TINAGL1, CD8A, CD8B

Caption: The glabridin‐gold(I) complex 6d enhances tumor immunogenicity by targeting TrxR while simultaneously remodeling the immunosuppressive microenvironment through MAPK pathway inhibition (Image created with BioRender; M2 is M2‐type macrophage in this image)
Paper: Glabridin‐Gold(I) Complex as a Novel Immunomodulatory Agent Targeting TrxR and MAPK Pathways for Synergistic Enhancement of Antitumor Immunity. Zhaoran Wang, et al. Adv Sci (Weinh). 2025 Nov;12(41). PMC12591170, S1
Pathway figure: Glabridin‐Gold(I) Complex as a Novel Immunomodulatory Agent Targeting TrxR and MAPK Pathways for Synergistic Enhancement of Antitumor Immunity
